# GABA (made or released through SLC6A11+GAD1)
Organism: Homo sapiens

Receptors in cell-cell communication lists:
GABBR1 (Gamma-aminobutyric acid type B receptor subunit 1): listed by CellPhoneDB v5; Signaling by GABA; ligand-receptor
GABBR2 (Gamma-aminobutyric acid type B receptor subunit 2): listed by CellPhoneDB v5; Signaling by GABA; ligand-receptor
GABRA1+GABRB2: listed by CellPhoneDB v5; Signaling by GABA; ligand-receptor
GABRA1+GABRB2+GABRD: listed by CellPhoneDB v5; Signaling by GABA; ligand-receptor
GABRA1+GABRB2+GABRG2: listed by CellPhoneDB v5; Signaling by GABA; ligand-receptor
GABRA1+GABRB3: listed by CellPhoneDB v5; Signaling by GABA; ligand-receptor
GABRA1+GABRB3+GABRG2: listed by CellPhoneDB v5; Signaling by GABA; ligand-receptor
GABRA2+GABRB3+GABRG2: listed by CellPhoneDB v5; Signaling by GABA; ligand-receptor
GABRA3+GABRB3+GABRE: listed by CellPhoneDB v5; Signaling by GABA; ligand-receptor
GABRA3+GABRB3+GABRG2: listed by CellPhoneDB v5; Signaling by GABA; ligand-receptor
GABRA3+GABRB3+GABRQ: listed by CellPhoneDB v5; Signaling by GABA; ligand-receptor
GABRA4+GABRB2+GABRD: listed by CellPhoneDB v5; Signaling by GABA; ligand-receptor
GABRA4+GABRB3+GABRD: listed by CellPhoneDB v5; Signaling by GABA; ligand-receptor
GABRA4+GABRB3+GABRG2: listed by CellPhoneDB v5; Signaling by GABA; ligand-receptor
GABRA5+GABRB3+GABRG2: listed by CellPhoneDB v5; Signaling by GABA; ligand-receptor
GABRA6+GABRB3+GABRD: listed by CellPhoneDB v5; Signaling by GABA; ligand-receptor
GABRA6+GABRB3+GABRG2: listed by CellPhoneDB v5; Signaling by GABA; ligand-receptor